PILRB: pathway-derived functional interactions
Reactome functional interaction network. Organism: Homo sapiens.

- PILRB is functionally linked, without direction, to [same complex, shared input] CD99.